# imidazolonepropionase
KEGG ortholog K01468
Symbol: hutI, AMDHD1
EC: 3.5.2.7

Reactions catalysed
- 4-Imidazolone-5-propanoate + H2O <=> N-Formimino-L-glutamate (R02288)

Pathways
- Histidine metabolism (map00340)
- Metabolic pathways (map01100)

Modules
- Histidine degradation, histidine => N-formiminoglutamate => glutamate (M00045)

Functional classification
- Enzymes > 3. Hydrolases > 3.5  Acting on carbon-nitrogen bonds, other than peptide bonds > 3.5.2  In cyclic amides > 3.5.2.7  imidazolonepropionase

Genes in model organisms
- Homo sapiens (human): AMDHD1
- Mus musculus (house mouse): Amdhd1
- Caenorhabditis elegans (nematode): amdh-1
- Bacillus subtilis subsp. subtilis 168: hutI
- Rattus norvegicus (rat): Amdhd1
- Danio rerio (zebrafish): amdhd1
- Pseudomonas aeruginosa PAO1: hutI

Cross-references
- COG: COG1228
- GO: 0050480
